Candidate Homo sapiens genes, from OCR of the figure and alias matching: MTOR, HMGB1, HK2, PFKFB3

Caption: Comparison of macrophage glucose metabolism reprogramming under physiological and sepsis states. Under physiological conditions (left), the AMPK pathway in macrophages is phosphorylated and activated. Macrophages use OXPHOS as their core metabolic mode, relying on the complete TCA cycle and ETC to provide stable energy supply to support the anti-inflammatory/reparative phenotype of M2 macrophages. In sepsis (right), PAMPs (such as LPS) activate the AMPK-mTOR-HIF-1α-PKM2 axis and inhibits AMPK through TLR4 or GLUT1, driving the expression of key glycolytic enzymes (PKM2, GLUT1, HK2, PFKFB3, LDH, PFK-1), leading to an increase in the conversion of pyruvate to lactate. The G-6-P produced during glycolysis also increases the activity of the PPP pathway. Lactic acid produced through glycolysis pathway or recovered through GPPR81 promotes HMGB1 acetylation/acetylation through p300/CBP dependent mechanism, which is released in the form of exosomes, exacerbating endothelial damage and DIC. The dimeric form of PKM2 can interact with HMGB1 to promote glycolytic transcription. In addition, succinic acid accumulation caused by TCA cycle interruption can also be taken up by GPR91 cells, further increasing inflammatory factors and inhibiting SDH. The glycolysis pathway and intermediates of the TCA cycle, such as citrate and succinate, can serve as important metabolic branching points for lipid synthesis and epigenetic signaling. AMPK, adenosine 5'-monophosphate (AMP)-activated protein kinase; OXPHOS, oxidative phosphorylation; TCA cycle, tricarboxylic acid cycle; PPP, pentose phosphate pathway; NADPH, nicotinamide adenine dinucleotide phosphate hydrogen; PAMPs, pathogen-associated molecular patterns; LPS, lipopolysaccharide; HIF-1α, hypoxia inducible factor-1α; PI3K, phosphatidylinositol 3-kinase; AKT, also known as protein kinase B or PKB; mTOR, mammalian target of rapamycin; TLR4, toll-like receptor 4; GLUT1, glucose transporter 1; PKM2, pyruvate kinase M2; HK2, hexokinase 2; PFKFB3, 6-phosphofructo-2-kinase/fructose-2,6-biphosphatase 3; LDH, lactate dehydrogenase; ROS, reactive oxygen species; G-6-P, glucose-6-phosphate; HMGB1, high mobility group box-1; P300/CBP, p300 and CREB-binding protein; GPR81, G protein-coupled receptor 81; DIC, disseminated intravascular coagulation; GPR91, G protein-coupled receptor 91; IL-1β, interleukin-1β; SDH, succinate dehydrogenase; PFK-1, phosphofructokinase-1
Paper: Macrophage metabolism reprogramming in sepsis: Pathogenesis and therapeutic implications (Review). Tong Zhao, et al. Int J Mol Med. 2026 Jun;57(6). PMC13085979, F1
Pathway figure: Comparison of macrophage glucose metabolism reprogramming under physiological and sepsis states
